Caption: Graphical representation of activation of the JNK signaling pathway in SMA. Two MAPK signaling modules (MAP3K → MAP2K → MAPK) (A) ASK1 → MKK4 → JNK3 and (B) MEKK1 → MKK7 → JNK3 found to be activated in the spinal cords of SMA mice and patients. In vitro elimination of JNK3 reduces degeneration of SMN-deficient neurons and provides neuroprotection. In vivo deletion of Jnk3 in SMA mice results in partial systemic rescue and improvement in SMA phenotype.
Paper: Genetic inhibition of JNK3 ameliorates spinal muscular atrophy. Naresh K. Genabai, et al. Hum Mol Genet. 2015 Dec 15;24(24):6986-7004. PMC4654054, F11
Pathway figure: Graphical representation of activation of the JNK signaling pathway in SMA
